# The Outer Membrane Beta Barrel L32 Protein (OmpL32) Family (TC 1.B.74)

Transporter Classification Database family. Class 1: Channels/Pores; subclass 1.B: β-Barrel Porins. 4 transport systems.

1.B.74.1.1  The outer membrane β-barrel protein, OmpL32 (Eshghi et al. 2012).
Example: OmpL32 of Leptospira interrogans [Spriochaetes]
Substrates: molecule
Protein: Q72RA0 - Uncharacterized protein - Leptospira interrogans serogroup Icterohaemorrhagiae serovar copenhageni (strain Fiocruz L1-130) - 1 TMS
Structures: 6NQZ

1.B.74.1.2  Putative porin of 277 aas and 10 - 12 β-strands.
Example: Putative porin of Leptospira biflexa [Spirochaetes]
Substrates: molecule
Protein: B0SHJ5 - Uncharacterized protein - Leptospira biflexa serovar Patoc (strain Patoc 1 / Ames) - 1 TMS

1.B.74.1.3  Putative porin of 242 aas
Example: Putative porin of Turneriella (Leptospira) parva [Spirochaetes]
Substrates: molecule
Protein: I4B3W2 - Uncharacterized protein - Turneriella parva (strain ATCC BAA-1111 / DSM 21527 / NCTC 11395 / H) - 1 TMS

1.B.74.1.4  Putative porin of 306 aas
Example: Putative porin of Leptonema illini [Spirochaetes]
Substrates: molecule
Protein: H2CCS6 - Uncharacterized protein - Leptonema illini DSM 21528 - 1 TMS